Organism: Homo sapiens
Source: HGNC, mainclass

Members (30):
- ARF1, ARF3, ARF4, ARF5, ARF6, ARFRP1, ARL1, ARL10, ARL11, ARL13A, ARL13B, ARL14, ARL15, ARL16, ARL17A, ARL2, ARL3, ARL4A, ARL4C, ARL4D, ARL5A, ARL5B, ARL5C, ARL6, ARL8A, ARL8B, ARL9, SAR1A, SAR1B, TRIM23

Category: ARF GTPase family